Reaction: 2 a reduced two electron carrier (MNXM36) + all-trans-adonixanthin (MNXM3897) + 2 O2 (MNXM735438) = all-trans-(3S,3'S)-astaxanthin (MNXM4475) + 2 Acceptor (MNXM8975) + 3 H2O (WATER)
Not balanced or not checked.
Compounds:
- a reduced two electron carrier (MNXM36; metacycM:Donor-H2), H4*, charge 0, SMILES [H][*]([H])([H])[H]
- all-trans-adonixanthin (MNXM3897; chebi:80217), C40H54O3, charge 0, SMILES CC1=C(/C=C/C(C)=C/C=C/C(C)=C/C=C/C=C(C)/C=C/C=C(C)/C=C/C2=C(C)C(=O)[C@@H](O)CC2(C)C)C(C)(C)C[C@H](O)C1
- O2 (MNXM735438; chebi:15379), O2, charge 0, SMILES O=O
- all-trans-(3S,3'S)-astaxanthin (MNXM4475; chebi:40968), C40H52O4, charge 0, SMILES CC1=C(/C=C/C(C)=C/C=C/C(C)=C/C=C/C=C(C)/C=C/C=C(C)/C=C/C2=C(C)C(=O)[C@@H](O)CC2(C)C)C(C)(C)C[C@H](O)C1=O
- Acceptor (MNXM8975; keggC:C00028)
- H2O (WATER; mnx:WATER), H2O, charge 0, SMILES [H]O[H]

The same reaction in each source database:
- MetaCyc: adonixanthin + 2 a reduced two electron carrier + 2 dioxygen => (3S,3'S)-astaxanthin + 2 an oxidized electron carrier + 3 H2O
- ModelSEED: 2 O2 + Adonixanthin + 2 Donor-H2 = 3 H2O + 2 Acceptor + 3,3'-dihydroxy-4,4'-diketo-beta,beta-carotene

Names: zeaxanthin 4-ketolase
EC numbers: 1.14.99.64 (zeaxanthin 4-ketolase)
Source identifiers: MetaCyc RXN-8190, ModelSEED rxn40714
MetaNetX MNXR122169
